Interaction of the WNT pathway, Hippo pathway, and Notch pathway
Hepatoblastoma: From Molecular Mechanisms to Therapeutic Strategies. Ling Fan, et al. Curr Oncol. 2025 Mar;32(3). PMC11941340, F1

The interaction of the WNT pathway, Hippo pathway, and Notch pathway. Wnt pathway: The Wnt/β-catenin signaling pathway is activated when Wnt proteins bind to Frizzled (FZD) receptors and the co-receptor LRP5/6 on the cell membrane. This binding recruits the scaffolding protein Disheveled (Dvl), which leads to the phosphorylation of LRP5/6 and Axin. This disrupts the β-catenin destruction complex, allowing β-catenin to accumulate in the cytoplasm. Once stabilized, β-catenin moves into the nucleus, where it forms a complex with TCF/LEF transcription factors to activate the expression of Wnt target genes. In the absence of Wnt proteins, β-catenin is degraded by the destruction complex, which includes Axin, APC, GSK3β, and CK1α, keeping its levels low. Hippo pathway: The upstream STRIPAK complex regulates MST1/2 and MAP4K, which, along with the scaffold protein SAV1, phosphorylate LATS1/2 and the scaffold protein MOB1. The phosphorylation of MOB1 promotes LATS1/2 activation by inducing conformational changes. Additionally, the WWC1-3 proteins support this process by assisting in the phosphorylation of both LATS1/2 and MOB1. When the Hippo pathway is activated, LATS1/2 phosphorylates and inhibits YAP/TAZ. However, when the Hippo pathway is inactivated, dephosphorylated YAP/TAZ translocates to the nucleus, where it binds to TEAD transcription factors, thereby inducing gene expression that can drive tumor growth. Notch pathway: When the NECD binds to a ligand on an adjacent cell, it activates the receptor, causing a conformational change that exposes a cleavage site. First, the ADAM metalloprotease cleaves the S2 site, producing a notch intermediate called NEXT. Then, γ-secretase cleaves the S3 and S4 sites in the transmembrane domain, releasing the NICD. NICD then translocates to the nucleus, where it forms a complex with CSL and MAML, regulating the expression of notch target genes. Abbreviations: LRP 5/6, lipoprotein receptor-related proteins 5 or 6; TCF/LEF, T cell factor/lymphoid enhancer factor; APC, adenomatous polyposis coli; GSK3β, glycogen synthase kinase 3 beta; CK1α, casein kinase 1 alpha; YAP, yes-associated protein 1; TAZ, transcription regulator 1; MST1/2, mammalian STE20-like kinase 1/2; STRIPAK, striatin (STRN)-interacting phosphatase and kinase; SAV1, salvador homolog 1; MOB1, MOBKL1; TEAD1-4, transcriptional enhanced associated domain1-4; NECD, notch extracellular domain; NEXT, notch extracellular truncation; NICD, notch intracellular domain; NECD, notch extracellular domain; MAML, Mastermind-like. Created with BioGDP.com (accessed on 19 February 2025)

Candidate Homo sapiens genes, from OCR of the figure and alias matching: MST1, WWC2, WWC3, WWC1, LATS2, LATS1, MB, LRP5, LRP6, AXIN1, GSK3B, APC, CTNNB1, TEAD4, TEAD2, TEAD3, TEAD1
